NDE2 (SGD:S000002243)
GO-CAM causal activity model. Organism: Saccharomyces cerevisiae S288C.

Annotated activities:
- NDE2 has NADH dehydrogenase activity [PMID 9696750]
- NDE2 acts in pyruvate fermentation to ethanol [PMID 9733747]
Other statements:
- NDE2 (located in mitochondrion) [PMID 24769239]